lipidA-HP (cpd16109) in ModelSEED biochemistry

Formed in:
- lipidX-HP + u2ga-HP <=> UDP + 2 H+ + lipidA-HP (rxn10905)
Consumed in:
- CMP-KDO + lipidA-HP <=> CMP + H+ + KDO-lipidIV-A-HP (rxn10986)